RNR4 (SGD:S000003412)
Organism: Saccharomyces cerevisiae S288C
Type: Gene Ontology causal activity model

Annotated activities:
- RNR4 acts in deoxyribonucleotide biosynthetic process [direct assay: PMID 5459124]
- RNR4 has ribonucleoside-diphosphate reductase activity, thioredoxin disulfide as acceptor [mutant phenotype: PMID 9315671]
Other statements:
- RNR4 (contributes to ribonucleoside-diphosphate reductase activity, thioredoxin disulfide as acceptor) [mutant phenotype: PMID 16285741]
- RNR4 (located in cytoplasm) [high throughput direct assay: PMID 22842922]
- RNR4 (located in nucleus) [direct assay: PMID 12732713]
- RNR4 (part of ribonucleoside-diphosphate reductase complex) [direct assay: PMID 10716984]